SENP6 (SUMO1/sentrin specific peptidase 6)
Signalling relations curated in SPIKE. Organism: Homo sapiens.

Interacts with: RPS27A [PMID 16499958]; SNAP91 (Y2H) [PMID 16169070]; IKBKE [PMID 14743216]; GIPC1 (IP) [PMID 17353931]; MAP3K3 [PMID 14743216]; MPRIP [PMID 14743216]; IKBKG [PMID 14743216]; TNFRSF1B [PMID 14743216]; TNFRSF1A [PMID 14743216]